Unassigned in Escherichia coli UMNK88
Subsystem of iUMNK88_1353, a genome-scale metabolic model of Escherichia coli UMNK88. It holds 27 reactions and 32 genes.

1. Aconitate isomerase (spontaneous) (ACONIs), EC 5.3.3.7
   Trans-Aconitate <-> Cis-Aconitate  (cytosol)
   Genes: none (spontaneous)

2. Trans-aconitate methyltransferase (ACONMT), EC 2.1.1.144
   Trans-Aconitate + S-Adenosyl-L-methionine -> E-3-carboxy-2-pentenedioate 6-methyl ester + S-Adenosyl-L-homocysteine  (cytosol)
   Genes: UMNK88_1938

3. Apolipoprotein N-acyltransferase (phosphatidylethanolamine, periplasm) (ALPATE160pp)
   Applipoprotein + Phosphatidylethanolamine (dihexadecanoyl, n-C16:0) -> 2-Acyl-sn-glycero-3-phosphoethanolamine (n-C16:0) + Lipoprotein  (periplasm)
   Genes: int [UMNK88_695] and UMNK88_2140

4. Apolipoprotein N-acyltransferase (phosphatidylglycerol, periplasm) (ALPATG160pp)
   Applipoprotein + Phosphatidylglycerol (dihexadecanoyl, n-C16:0) -> 2-Acyl-sn-glycero-3-phosphoglycerol (n-C16:0) + Lipoprotein  (periplasm)
   Genes: int [UMNK88_695] and UMNK88_2140

5. Catalase (CAT), EC 1.11.1.21, 1.11.1.6
   2 Hydrogen peroxide -> 2 H2O + O2  (cytosol)
   Genes: katE [UMNK88_2196] or katG [UMNK88_4781] Closed in the default model.

6. Carbamate kinase (CBMKr), EC 2.7.2.2
   ATP + CO2 + Ammonium <-> ADP + Carbamoyl phosphate + 2 H+  (cytosol)
   Genes: arcC [UMNK88_571] or UMNK88_370 or arcC [UMNK88_3566]

7. Choline dehydrogenase (CHOLD), EC 1.1.1.1
   Choline + NAD+ -> Betaine aldehyde + H+ + NADH  (cytosol)
   Genes: betA [UMNK88_358]

8. Betaine-aldehyde dehydrogenase (BETALDHx), EC 1.2.1.8
   Betaine aldehyde + H2O + NAD+ -> Glycine betaine + 2 H+ + NADH  (cytosol)
   Genes: betB [UMNK88_359]

9. Betaine-aldehyde dehydrogenase (BETALDHy), EC 1.2.1.8
   Betaine aldehyde + H2O + NADP+ -> Glycine betaine + 2 H+ + NADPH  (cytosol)
   Genes: betB [UMNK88_359]

10. Cyanide sulfurtransferase (CYANST), EC 2.8.1.1
   Hydrogen cyanide + Thiosulfate -> H+ + Sulfite + Thiocyanate  (cytosol)
   Genes: UMNK88_4192

11. DsbA protein reoxidation reaction (aerobic) (DSBAO1)
   Periplasmic protein disulfide isomerase I (reduced) [periplasm] + Ubiquinone-8 [cytosol] -> Periplasmic protein disulfide isomerase I (oxidized) [periplasm] + Ubiquinol-8 [cytosol]
   Genes: UMNK88_4689 and UMNK88_1498

12. DsbA protein reoxidation reaction (anaerobic) (DSBAO2)
   Periplasmic protein disulfide isomerase I (reduced) [periplasm] + Menaquinone 8 [cytosol] -> Periplasmic protein disulfide isomerase I (oxidized) [periplasm] + Menaquinol 8 [cytosol]
   Genes: UMNK88_4689 and UMNK88_1498

13. DsbC:glutathione thiotransferase (DSBCGT)
   Protein disulfide isomerase II (oxidized) + 2 Reduced glutathione -> Protein disulfide isomerase II (reduced) + Oxidized glutathione  (periplasm)
   Genes: UMNK88_3586

14. DsbD reductase (DSBDR)
   Fused thiol:disulfide interchange protein (oxidized) + Reduced thioredoxin -> Fused thiol:disulfide interchange protein (reduced) + Oxidized thioredoxin  (cytosol)
   Genes: (UMNK88_5074 and trx [UMNK88_3235]) or (UMNK88_5074 and trx [UMNK88_4590])

15. DsbG:glutathione thiotransferase (DSBGGT)
   Periplasmic disulfide isomerase/thiol-disulphide oxidase (oxidized) + 2 Reduced glutathione -> Periplasmic disulfide isomerase/thiol-disulphide oxidase (reduced) + Oxidized glutathione  (periplasm)
   Genes: dsbG [UMNK88_639]

16. Flavodoxin reductase (NADPH) (FLDR2)
   2 Flavodoxin semi oxidized + NADPH -> 2 Flavodoxin reduced + H+ + NADP+  (cytosol)
   Genes: (fldA [UMNK88_721] and UMNK88_4761) or (UMNK88_3588 and UMNK88_4761)

17. Glutaredoxin reductase (GRXR), EC 1.8.4.2
   Glutaredoxin (oxidized) + 2 Reduced glutathione -> Glutaredoxin (reduced) + Oxidized glutathione  (cytosol)
   Genes: grxB [UMNK88_1331] or grxC [UMNK88_4397] or UMNK88_2114 or grxA [UMNK88_942]

18. Glutathione peridoxase (GTHPi_copy1), EC 1.11.1.9
   2 Reduced glutathione + Hydrogen peroxide -> Oxidized glutathione + 2 H2O  (cytosol)
   Genes: UMNK88_2173

19. HCO3 equilibration reaction (HCO3E), EC 4.2.1.1
   CO2 + H2O <-> H+ + Bicarbonate  (cytosol)
   Genes: UMNK88_125 or UMNK88_388

20. Oxamate transcarbamoylase (OXAMTC), EC 2.1.3.5
   Oxalureate + Phosphate -> Carbamoyl phosphate + Oxamate  (cytosol)

21. Phosphonate hydrogenase (periplasm) (PPTHpp)
   H2O + Phosphonate -> Hydrogen + Phosphate  (periplasm)
   Genes: UMNK88_432

22. Selenophosphate synthase (SELNPS), EC 2.7.9.3
   ATP + H2O + Selenide -> AMP + Phosphate + Selenophosphate  (cytosol)
   Genes: selD [UMNK88_2229]

23. Superoxide dismutase (SPODM), EC 1.15.1.1
   2 H+ + 2 Superoxide anion -> Hydrogen peroxide + O2  (cytosol)
   Genes: UMNK88_4745 or UMNK88_2117 Closed in the default model.

24. Superoxide dismutase (SPODMpp), EC 1.15.1.1
   2 H+ + 2 Superoxide anion -> Hydrogen peroxide + O2  (periplasm)
   Genes: UMNK88_2106 Closed in the default model.

25. Hydrogen peroxide reductase (thioredoxin) (THIORDXi), EC 1.11.1.15, 1.11.1.16
   Hydrogen peroxide + Reduced thioredoxin -> 2 H2O + Oxidized thioredoxin  (cytosol)
   Genes: (UMNK88_3075 and trx [UMNK88_4590]) or (UMNK88_3075 and trx [UMNK88_3235]) or UMNK88_2173

26. Uricase (URIC), EC 1.7.3.3
   2 H2O + O2 + Urate -> Allantoin + CO2 + Hydrogen peroxide  (cytosol)

27. Flavodoxin reductase (NADPH) (FLDR), EC 1.19.1.1
   Flavodoxin (oxidized) - obsolete + H+ + NADPH -> Flavodoxin (reduced) - obsolete + NADP+  (cytosol)
   Genes: (fldA [UMNK88_721] and UMNK88_4761) or (UMNK88_3588 and UMNK88_4761)

Genes: UMNK88_1938, int, UMNK88_2140, katE, katG, betB, arcC, UMNK88_370, betA, UMNK88_4192, UMNK88_4689, UMNK88_1498, UMNK88_3586, UMNK88_5074, trx, dsbG, fldA, UMNK88_4761, UMNK88_3588, grxB, grxC, UMNK88_2114, grxA, UMNK88_2173, UMNK88_125, UMNK88_388, UMNK88_432, selD, UMNK88_4745, UMNK88_2117, UMNK88_2106, UMNK88_3075